aureothin polyketide synthase system AurB
KEGG ortholog K23745
Symbol: aurB
EC: 2.3.1.289

[Functional classification]
  KEGG Orthology (KO) > Brite Hierarchies > Protein families: metabolism > Polyketide biosynthesis proteins
  Enzymes > 2. Transferases > 2.3  Acyltransferases > 2.3.1  Transferring groups other than aminoacyl groups > 2.3.1.289  aureothin polyketide synthase system
  Polyketide biosynthesis proteins > Polyketide synthase (PKS) > Modular type I PKS > cis-AT PKS > Aureothin PKS

[Cross-references]
  COG: COG3321 COG1028 COG0604

[References]
  He J and Hertweck C. Iteration as programmed event during polyketide assembly; molecular analysis of the aureothin biosynthesis gene cluster. Chem Biol 10:1225-32 (2003) doi:10.1016/j.chembiol.2003.11.009
